Automatic matches of the figure's words to Homo sapiens gene names (unchecked): STIM1, TRPC5, JAK2, SOCS3, PDK1, POMC

Caption: A cellular model of insulin (and leptin) signaling via TRPC5 channel activation in POMC neurons. Based on the current findings and other published data, we propose that insulin signals via IRS-PI3K to activate TRPC5 channels in POMC neurons, which generates a robust inward cationic current to depolarize POMC neurons and increase their excitability. Similarly, leptin binding to its receptor (LRb) triggers the recruitment of the tyrosine kinase Janus kinase (JAK) 2, leading to the activation of the JAK/signal transducer and activator of transcription (STAT) signaling pathway and simultaneously activation of PI3K, which also activates TRPC5 channels (, ). PI3K (p85/p110) will also accelerate the rapid insertion of TPRC5 channels into the plasma membrane (). With DIO (hyperleptinemia), there is an increase in Socs3 mRNA expression in POMC neurons in males but not in females, which induces insulin resistance by inhibiting the tyrosine kinase activity of InsR and the interaction of IRS proteins with InsR. However, under physiological stress and in the absence of E2, STIM1 interacts with TPRC5/Cav3.1 channels, thereby engaging these Ca2+ channels as store-operated channels (inset), which are activated with ER depletion of Ca2+ (). However, under physiological conditions in cycling females, E2 downregulates the expression of STIM1 (see ) and prevents the phosphorylation of STIM1, thereby converting the TRPC5/Cav3.1 signaling complex to receptor-operated (i.e., InsR) channels in POMC neurons (inset). PDK1, 3-phosphoinositide–dependent protein kinase-1.
Paper: Estradiol Protects Proopiomelanocortin Neurons Against Insulin Resistance. Jian Qiu, et al. Endocrinology. 2018 Feb;159(2):647-664. PMC5774249, F8
Pathway figure: Cellular model of insulin (and leptin) signaling via TRPC5 channel activation in POMC neurons
